SVIL2P (Homo sapiens): relations recorded in Comparative Toxicogenomics Database

SVIL2P is affected by aflatoxin B1 [PMID 30157460]; aristolochic acid A [PMID 33212167]; benzo[a]pyrene [PMID 30157460]; zoledronic acid [PMID 24714768].